Organism: Homo sapiens
Source: DIANA-TarBase

Experimentally supported targets (41):
- MINK1 (misshapen like kinase 1)
- DHX36 (DEAH-box helicase 36)
- BTG2 (BTG anti-proliferation factor 2)
- FRMD4A (FERM domain containing 4A)
- LONP2 (lon peptidase 2, peroxisomal)
- RPS4X (ribosomal protein S4 X-linked)
- SLC6A8 (solute carrier family 6 member 8)
- ANO6 (anoctamin 6)
- OGT (O-linked N-acetylglucosamine (GlcNAc) transferase)
- SMC4 (structural maintenance of chromosomes 4)
- ARRDC4 (arrestin domain containing 4)
- HBP1 (HMG-box transcription factor 1)
- SCAF11 (SR-related CTD associated factor 11)
- DSC2 (desmocollin 2)
- REV3L (REV3 like, DNA directed polymerase zeta catalytic subunit)
- TM7SF3 (transmembrane 7 superfamily member 3)
- TACSTD2 (tumor associated calcium signal transducer 2)
- ZNF37A (zinc finger protein 37A)
- ELAVL4 (ELAV like RNA binding protein 4)
- ALDH7A1 (aldehyde dehydrogenase 7 family member A1)
- ZC3H10 (zinc finger CCCH-type containing 10)
- TYW3 (tRNA-yW synthesizing protein 3 homolog)
- RAB11FIP1 (RAB11 family interacting protein 1)
- PREP (prolyl endopeptidase)
- GLUD2 (glutamate dehydrogenase 2)
- MAP1B (microtubule associated protein 1B)
- PLXNC1 (plexin C1)
- ABHD2 (abhydrolase domain containing 2, acylglycerol lipase)
- EML5 (EMAP like 5)
- CDH18 (cadherin 18)
- ARHGAP21 (Rho GTPase activating protein 21)
- LGALSL (galectin like)
- SMCO4 (single-pass membrane protein with coiled-coil domains 4)
- GDA (guanine deaminase)
- ZC3H6 (zinc finger CCCH-type containing 6)
- CDK5R1 (cyclin dependent kinase 5 regulatory subunit 1)
- AFTPH (aftiphilin)
- PPL (periplakin)
- HECTD2 (HECT domain E3 ubiquitin protein ligase 2)
- WRNIP1 (WRN helicase interacting protein 1)
- ESRRG (estrogen related receptor gamma)

microRNA: hsa-miR-145-3p
